Reaction: (6Z,9Z,12Z,15Z)-octadecatetraenoyl-CoA + (R)-carnitine = Stearidonyl carnitine + CoA
Mass and charge balanced.
Compounds:
- (6Z,9Z,12Z,15Z)-octadecatetraenoyl-CoA (MNXM1103967; chebi:71489), C39H58N7O17P3S, charge -4, SMILES CC/C=C\C/C=C\C/C=C\C/C=C\CCCCC(=O)SCCNC(=O)CCNC(=O)[C@H](O)C(C)(C)COP(=O)([O-])OP(=O)([O-])OC[C@H]1O[C@@H](N2C=NC3=C2N=CN=C3N)[C@H](O)[C@@H]1OP(=O)([O-])[O-]
- (R)-carnitine (MNXM1105737; chebi:16347), C7H15NO3, charge 0, SMILES C[N+](C)(C)C[C@H](O)CC(=O)[O-]
- Stearidonyl carnitine (MNXM1372546; chebi:175355), C25H41NO4, charge 0, SMILES CC/C=C\C/C=C\CC/C=C\CC/C=C\CCC(=O)OC(CC(=O)[O-])C[N+](C)(C)C
- CoA (MNXM727276; chebi:57287), C21H32N7O16P3S, charge -4, SMILES CC(C)(COP(=O)([O-])OP(=O)([O-])OC[C@H]1O[C@@H](N2C=NC3=C2N=CN=C3N)[C@H](O)[C@@H]1OP(=O)([O-])[O-])[C@@H](O)C(=O)NCCC(=O)NCCS

The same reaction in each source database:
- BiGG: Coenzyme A + Stearidonyl carnitine = L-Carnitine + Stearidonyl coenzyme A
- BiGG: L-Carnitine + Stearidonyl coenzyme A = Coenzyme A + Stearidonyl carnitine

Names: Carnitine O-Acetyltransferase; Carnitine O-palmitoyltransferase; Carnitine transferase

Source identifiers: BiGG HMR_2862, BiGG STRDNCCPT1, BiGG STRDNCCPT2
MetaNetX MNXR104602
